HU 211
Mus musculus, Comparative Toxicogenomics Database, MeSH C062018

HU 211 results in increased phosphorylation of protein:
- Mapk1, Mapk3, Mapk8, Mapk9, Src, Stat3 (PMID 16046413)
- Ptk2 (PMID 12163181)

HU 211 results in increased expression of protein:
- Cartpt (PMID 16131814)
- Sqstm1 (PMID 32773031)

HU 211 results in decreased expression of protein:
- Htr2a (PMID 20600638)
- Th (PMID 17540007)

HU 211 results in decreased expression of mRNA:
- Th (PMID 17540007)

Interactions in context:
- BDNF protein results in decreased activity of HU 211 (PMID 20554863)
- BDNF results in decreased susceptibility to HU 211 (PMID 20554863)
- lavendustin A inhibits the reaction [BDNF protein results in decreased activity of HU 211] (PMID 20554863)
- methyl-beta-cyclodextrin inhibits the reaction [BDNF protein results in decreased activity of HU 211] (PMID 20554863)
- mevastatin inhibits the reaction [BDNF protein results in decreased activity of HU 211] (PMID 20554863)
- staurosporine aglycone inhibits the reaction [BDNF protein results in decreased activity of HU 211] (PMID 20554863)
- [AM 251 binds to and results in decreased activity of CNR1 protein] which results in decreased susceptibility to HU 211 (PMID 24211273)
- CNR1 mutant form inhibits the reaction [HU 211 results in increased phosphorylation of PTK2 protein] (PMID 12163181)
- CNR1 protein affects the reaction [HU 211 results in decreased expression of TH mRNA] (PMID 17540007)
- CNR1 protein affects the susceptibility to HU 211 (PMID 24211273)
- HU 211 binds to and results in increased activity of CNR1 protein (PMID 18536748)
- Rimonabant inhibits the reaction [HU 211 binds to and results in increased activity of CNR1 protein] (PMID 18536748)
- HU 211 inhibits the reaction [Ceruletide results in increased expression of CXCL1 mRNA] (PMID 17484889)
- HU 211 inhibits the reaction [Ketanserin binds to HTR2A protein] (PMID 20600638)
- HU 211 promotes the reaction [lipopolysaccharide, Escherichia coli O111 B4 results in increased expression of IL10 protein] (PMID 32385136)
- HU 211 inhibits the reaction [Dextran Sulfate results in increased expression of IL17A protein] (PMID 27995407)
- TLR4 protein affects the reaction [HU 211 inhibits the reaction [Dextran Sulfate results in increased expression of IL17A protein]] (PMID 27995407)
- HU 211 inhibits the reaction [Dextran Sulfate results in increased expression of IL1B protein] (PMID 27995407)
- TLR4 protein affects the reaction [HU 211 inhibits the reaction [Dextran Sulfate results in increased expression of IL1B protein]] (PMID 27995407)
- HU 211 inhibits the reaction [Ceruletide results in increased expression of IL6 protein] (PMID 17484889)
- HU 211 inhibits the reaction [Dextran Sulfate results in increased expression of IL6 protein] (PMID 27995407)
- TLR4 protein affects the reaction [HU 211 inhibits the reaction [Dextran Sulfate results in increased expression of IL6 protein]] (PMID 27995407)
- bisindolylmaleimide I inhibits the reaction [HU 211 results in increased phosphorylation of MAPK1 protein] (PMID 18950629)
- Rimonabant inhibits the reaction [HU 211 results in increased phosphorylation of MAPK1 protein] (PMID 18950629)
- Wortmannin inhibits the reaction [HU 211 results in increased phosphorylation of MAPK1 protein] (PMID 18950629)
- bisindolylmaleimide I inhibits the reaction [HU 211 results in increased phosphorylation of MAPK3 protein] (PMID 18950629)
- Rimonabant inhibits the reaction [HU 211 results in increased phosphorylation of MAPK3 protein] (PMID 18950629)
- Wortmannin inhibits the reaction [HU 211 results in increased phosphorylation of MAPK3 protein] (PMID 18950629)
- Rimonabant inhibits the reaction [HU 211 results in increased phosphorylation of MAPK8 protein] (PMID 18950629)
- Wortmannin inhibits the reaction [HU 211 results in increased phosphorylation of MAPK8 protein] (PMID 18950629)
- HU 211 inhibits the reaction [Ceruletide results in increased expression of MPO protein] (PMID 17484889)
- HU 211 inhibits the reaction [Dextran Sulfate results in increased activity of MPO protein] (PMID 27995407)
- TLR4 protein affects the reaction [HU 211 inhibits the reaction [Dextran Sulfate results in increased activity of MPO protein]] (PMID 27995407)
- HU 211 inhibits the reaction [Dextran Sulfate results in decreased expression of OCLN mRNA] (PMID 27995407)
- 8-Bromo Cyclic Adenosine Monophosphate inhibits the reaction [HU 211 results in increased phosphorylation of PTK2 protein] (PMID 12163181)
- RALA affects the reaction [HU 211 results in increased phosphorylation of SRC protein] (PMID 16046413)
- [HU 211 co-treated with aloxistatin co-treated with pepstatin] results in increased expression of SQSTM1 protein (PMID 32773031)
- [HU 211 co-treated with Hydroxychloroquine] results in increased expression of SQSTM1 protein (PMID 32773031)
- Pertussis Toxin inhibits the reaction [HU 211 results in increased phosphorylation of SRC protein] (PMID 16046413)
- Rimonabant inhibits the reaction [HU 211 results in increased phosphorylation of SRC protein] (PMID 16046413)
- 4-(4-fluorophenyl)-2-(4-hydroxyphenyl)-5-(4-pyridyl)imidazole inhibits the reaction [HU 211 results in increased phosphorylation of STAT3 protein] (PMID 16046413)
- Pertussis Toxin inhibits the reaction [HU 211 results in increased phosphorylation of STAT3 protein] (PMID 16046413)
- Rimonabant inhibits the reaction [HU 211 results in increased phosphorylation of STAT3 protein] (PMID 16046413)
- 2-(2-amino-3-methoxyphenyl)-4H-1-benzopyran-4-one inhibits the reaction [HU 211 results in decreased expression of TH mRNA] (PMID 18950629)
- 2-(4-morpholinyl)-8-phenyl-4H-1-benzopyran-4-one affects the reaction [HU 211 results in decreased expression of TH mRNA] (PMID 18950629)
- U 0126 inhibits the reaction [HU 211 results in decreased expression of TH mRNA] (PMID 18950629)
- Wortmannin affects the reaction [HU 211 results in decreased expression of TH mRNA] (PMID 18950629)
- HU 211 inhibits the reaction [Dextran Sulfate results in decreased expression of TJP1 mRNA] (PMID 27995407)
- TLR4 protein affects the reaction [HU 211 inhibits the reaction [Dextran Sulfate results in increased expression of TNF mRNA]] (PMID 27995407)
- TLR4 protein affects the reaction [HU 211 inhibits the reaction [Dextran Sulfate results in increased expression of TNF protein]] (PMID 27995407)
- HU 211 inhibits the reaction [Dextran Sulfate results in increased expression of TNF mRNA] (PMID 27995407)
- HU 211 inhibits the reaction [Dextran Sulfate results in increased expression of TNF protein] (PMID 27995407)
- HU 211 inhibits the reaction [Lipopolysaccharides results in increased expression of TNF] (PMID 9353414)

Effects on cell and tissue processes:
- [Ethanol co-treated with HU 211] affects brain development, in Fetus, Brain (PMID 31690747)
- HU 211 inhibits the reaction [Dextran Sulfate results in increased cell death], in Colon, Goblet Cells (PMID 27995407)
- HU 211 inhibits the reaction [Dextran Sulfate results in increased cell death], in Ileum, Goblet Cells (PMID 27995407)
- [AM 251 binds to and results in decreased activity of CNR1 protein] inhibits the reaction [HU 211 affects cellular response to toxic substance], in Prosencephalon, Neurons, Cells, Cultured (PMID 24211273)
- HU 211 affects cellular response to toxic substance, in Prosencephalon, Neurons, Cells, Cultured (PMID 24211273)
- Ethanol promotes the reaction [HU 211 affects eye development], in Fetus, Eye (PMID 31690747)
- HU 211 affects eye development, in Fetus, Eye (PMID 31690747)
- HU 211 inhibits the reaction [[Dextran Sulfate affects lipopolysaccharide metabolic process] which results in increased abundance of Lipopolysaccharides], in Plasma (PMID 27995407)
- CNR1 protein affects the reaction [HU 211 inhibits the reaction [[potassium perchlorate co-treated with 2-mercapto-1-methylimidazole] results in increased locomotion involved in locomotory behavior]] (PMID 28017790)
- CNR1 protein affects the reaction [HU 211 results in decreased locomotion involved in locomotory behavior] (PMID 28017790)
- HU 211 inhibits the reaction [[potassium perchlorate co-treated with 2-mercapto-1-methylimidazole] results in increased locomotion involved in locomotory behavior] (PMID 28017790)
- HU 211 results in decreased locomotion involved in locomotory behavior (PMID 28017790)
- HU 211 affects negative regulation of cell population proliferation, in Embryo, Mammalian, Tumor Cells, Cultured (PMID 23552853)
- HU 211 affects positive regulation of apoptotic process, in Embryo, Mammalian, Tumor Cells, Cultured (PMID 23552853)
- HU 211 affects positive regulation of cellular response to oxidative stress, in Embryo, Mammalian, Tumor Cells, Cultured (PMID 23552853)
- HU 211 affects positive regulation of necrotic cell death, in Embryo, Mammalian, Tumor Cells, Cultured (PMID 23552853)
- HU 211 affects positive regulation of neuron apoptotic process, in Prosencephalon, Neurons, Cells, Cultured (PMID 24211273)
- [AM 251 binds to and results in decreased activity of CNR1 protein] inhibits the reaction [HU 211 affects positive regulation of neuron death], in Prosencephalon, Neurons, Cells, Cultured (PMID 24211273)
- CNR1 gene mutant form inhibits the reaction [Rimonabant inhibits the reaction [HU 211 affects regulation of systemic arterial blood pressure]], in Cardiovascular System (PMID 10570211)
- HU 211 affects regulation of systemic arterial blood pressure, in Cardiovascular System (PMID 10570211)
- Rimonabant inhibits the reaction [HU 211 affects regulation of systemic arterial blood pressure], in Cardiovascular System (PMID 10570211)
- HU 211 affects response to toxic substance, in Embryo, Mammalian, Tumor Cells, Cultured (PMID 23552853)
- HU 211 inhibits the reaction [Dextran Sulfate results in increased T cell proliferation], in Intestines, Peyer's Patches (PMID 27995407)
- AM 251 affects the reaction [Amphetamine affects the reaction [PINK1 protein affects the reaction [HU 211 affects transmission of nerve impulse]]], in Brain, Neurons (PMID 26498506)
- AM 251 affects the reaction [HU 211 affects transmission of nerve impulse], in Brain, Neurons (PMID 26498506)
- Amphetamine affects the reaction [PINK1 protein affects the reaction [HU 211 affects transmission of nerve impulse]], in Brain, Neurons (PMID 26498506)
- HU 211 affects transmission of nerve impulse, in Brain, Neurons (PMID 26498506)
- PINK1 protein affects the reaction [HU 211 affects transmission of nerve impulse], in Brain, Neurons (PMID 26498506)
- Quinpirole affects the reaction [HU 211 affects transmission of nerve impulse], in Brain, Neurons (PMID 26498506)
- Sulpiride affects the reaction [HU 211 affects transmission of nerve impulse], in Brain, Neurons (PMID 26498506)
